cyanuric chloride
Homo sapiens, Comparative Toxicogenomics Database, MeSH C019309

Cyanuric chloride results in increased expression of mRNA:
- CXCL1, CXCL8, HMOX1 (PMID 20713136)

Cyanuric chloride results in decreased expression of protein:
- MUC1 (PMID 38360295)
